Organism: Homo sapiens
Category: Metabolite Pathway / Drug Action

Description:
Maraviroc, known by the brand name Selzentry or Celsentri, is a chemokine receptor antagonist drug used to treat HIV-1 infections. It was developed by the drug company Pfizer. Maraviroc blocks HIV entry to the host cell by selectively binding to the human chemokine receptor (CCR5) present on the membrane of CD4 cells (T cells). This prevents the interaction of HIV-1 gp120 and CCR5 which is necessary for HIV to enter the cell and replicate.

Proteins:
C-C chemokine receptor type 5 (CCR5, P51681)

Compounds and other labels in the diagram:
Glycoprotein; Inhibition; Magnesium; Maraviroc; Protein; Reverse Transcriptase

References:
PMID 17139284, PMID 17016423, PMID 11752352, PMID 19098484, PMID 19692476, PMID 16298345, PMID 31092047, PMID 29126136, PMID 8663314, PMID 9343222, PMID 9359654

Pathway: Maraviroc Action Pathway (SMP0125985, PW127558)